Participants:
- N-hydroxyhistamine: CHEBI:196952; formula C5H9N3O, charge 0; SMILES ONCCc1c[nH]cn1
- salicylmethyloxazolinyl-[peptidyl-carrier protein]: GENERIC:19021; reactive part O-(S-salicylmethyloxazolinylpantetheine-4'-phosphoryl)-L-serine residue (CHEBI:228207)
- pre-pseudomonine: CHEBI:196949; formula C16H18N4O4, charge 0; SMILES C[C@H]1OC(c2ccccc2O)=N[C@@H]1C(=O)N(O)CCc1c[nH]cn1
- holo-[peptidyl-carrier protein]: GENERIC:11480; reactive part O-(pantetheine-4'-phosphoryl)-L-serine residue (CHEBI:64479)
Reaction SMILES (left to right): ONCCC1=CNC=N1.*N[C@@H](COP(=O)([O-])OCC(C)(C)[C@@H](O)C(=O)NCCC(=O)NCCSC(=O)[C@H]1N=C(C2=C(O)C=CC=C2)O[C@@H]1C)C(*)=O>>C[C@H]1OC(C2=C(O)C=CC=C2)=N[C@@H]1C(=O)N(O)CCC1=CNC=N1.*N[C@@H](COP(=O)([O-])OCC(C)(C)[C@@H](O)C(=O)NCCC(=O)NCCS)C(*)=O
Status: approved, chemically balanced.

Enzymes curated in Swiss-Prot (1 proteins, 1 organisms):
- Pseudomonas entomophila (strain DSM 28517 / CCUG 61470 / CECT 7985 / L48): pmsD, Pseudomonine synthase PmsD (Q1IAL0; physiological direction left-to-right; experimental; PMID:18710233)

Literature: PMID:18710233

These participants make up RHEA:77915: N-hydroxyhistamine + salicylmethyloxazolinyl-[peptidyl-carrier protein] = pre-pseudomonine + holo-[peptidyl-carrier protein]
Cross-references: MetaCyc RXN-19439
